MNXR187828: reaction in the MetaNetX namespace

Reaction: Lolitrem E + Reduced flavin + O2 = lolitrem B + Flavin + 2 H2O
Not balanced or not checked.
Compounds:
- Lolitrem E (MNXM1100331; chebi:205504), C42H57NO7, charge 0, SMILES CC(C)=CCOC(C)(C)[C@H]1O[C@H]2CC[C@@]3(C)[C@@](O)(CC[C@H]4CC5=C(NC6=C5C5=C(C=C6)C(=O)[C@@H]6[C@@H](C5)C(C)(C)OC6(C)C)[C@@]43C)[C@]23O[C@@H]3[C@@H]1O
- Reduced flavin (MNXM728242; seedM:cpd21035), C12H11N4O2*, charge 0, SMILES [*]N1C2=CC(C)=C(C)C=C2NC2C(=O)NC(=O)N=C21
- O2 (MNXM735438; chebi:15379), O2, charge 0, SMILES O=O
- lolitrem B (MNXM1100590; metacycM:CPD-17202), C42H55NO7, charge 0, SMILES CC(C)=CC1OC2C3OC34[C@H](CC[C@]3(C)[C@@]5(C)C6=C(C[C@@H]5CC[C@@]43O)C3=C4CC5C(C(=O)C4=CC=C3N6)C(C)(C)OC5(C)C)O[C@@H]2C(C)(C)O1
- Flavin (MNXM729101; seedM:cpd11630), C12H9N4O2*, charge 0, SMILES [*]N1C2=CC(C)=C(C)C=C2N=C2C(=O)NC(=O)N=C21
- H2O (WATER; mnx:WATER), H2O, charge 0, SMILES [H]O[H]

The same reaction in each source database:
- ModelSEED rxn48133: O2 + Reduced flavin + lolitrem E = 2 H2O + H+ + Flavin + lolitrem B
